DIBOA-glucoside (cpd11413) in ModelSEED biochemistry

formula C14H17NO9, charge 0, mass 343.0; SMILES O=C1C(O[C@@H]2O[C@H](CO)[C@@H](O)[C@H](O)[C@H]2O)Oc2ccccc2N1O; InChIKey OUSLYTBGQGKTME-BJPDSMLBSA-N

Synonyms: 2,4-Dihydroxy-1,4-benzoxazin-3-one glucoside; 2-(2,4-dihydroxy-1,4-benzoxazin-3-one)-beta-D-glucopyranose

KEGG C15772

Formed in:
- UDP-glucose + DIBOA <=> UDP + H+ + DIBOA-glucoside (rxn05135, EC 2.4.1.202)
Consumed in:
- O2 + 2-Oxoglutarate + DIBOA-glucoside => CO2 + Succinate + TRIBOA-glucoside (rxn14081, EC 1.14.20.2)